A drug

[Properties]
* Formula: C26H39N5O6S2. C6H6O3S
* Exact mass: 739.2379
* Mol weight: 739.93

[Efficacy]
* Antineoplastic

[Pathways of the targets]
* Cell cycle (hsa04110)
* Notch signaling pathway (hsa04330)
* Neutrophil extracellular trap formation (hsa04613)
* Pathways in cancer (hsa05200)

The drug described above: Bocodepsin besylate (USAN)
KEGG drug D12552

[Classification]
* Target-based classification of drugs > Enzymes > Hydrolases (EC3) > Histone deacetylase > HDAC

[Comment]
* Chemical structure group: DG03260

[Cross-references]
* CAS: 1834513-67-5
* PubChem: 497620965
